Organism: Homo sapiens
Category: Metabolite Pathway / Drug Action

Compounds and other labels in the diagram:
Pindolol

Pathway: Pindolol Drug Metabolism Action Pathway (SMP0143390, PW145058)